tldE
Escherichia coli K-12 MG1655, RegulonDB 14.5

Location: 4457959-4459311, forward strand
Promoter sequences: the transcription start is the capital letter

Genes in order:
1. tldE (b4235): metalloprotease subunit TldE

Transcription units:
- tldE, from promoter tldEp, start -14 from tldE, sequence gaggctaatgttaccagttaagatgcgcactgaaaaacggttctctgttagacttcagagAaactctctacattatggcac. Weak evidence.
